Tnfrsf11b (MGI:MGI:109587)
Organism: Mus musculus
Type: Gene Ontology causal activity model

Annotated activities:
- Tnfrsf11b has heparan sulfate binding [direct assay: PMID 29415886]
- Tnfrsf11b acts causally upstream of or within extracellular matrix organization [direct assay: PMID 18757743]
- Tnfrsf11b acts causally upstream of or within negative regulation of tumor necrosis factor-mediated signaling pathway [direct assay: PMID 29415886]
- Tnfrsf11b acts causally upstream of or within negative regulation of osteoclast differentiation [direct assay: PMID 29415886]
- Tnfrsf11b acts causally upstream of or within negative regulation of odontogenesis of dentin-containing tooth [direct assay: PMID 14981127]
Other statements:
- Tnfrsf11b (located in extracellular matrix) [direct assay: PMID 9108485]